Relations of Homo sapiens 5-amino-1-(5-phospho-D-ribosyl)imidazole-4-carboxamide(2-) in Recon X, through Pathway Commons
These relations were computed from reaction records, so a cited paper may support only one of the underlying steps.

5-amino-1-(5-phospho-D-ribosyl)imidazole-4-carboxamide(2-) is produced from (6S)-5,6,7,8-tetrahydrofolate(2-) [PMID 9378707, 11948179, 14966129]; 5-formamido-1-(5-phospho-D-ribosyl)imidazole-4-carboxamide(2-) [PMID 9378707, 11948179, 14966129]; SAICAR(4-) [PMID 1302001, 2004782, 8366112, 10958654, 18388293].
5-amino-1-(5-phospho-D-ribosyl)imidazole-4-carboxamide(2-) is used to produce (6S)-5,6,7,8-tetrahydrofolate(2-) [PMID 8567683, 9378707, 11096114, 11948179, 14966129, 18388293]; 5-formamido-1-(5-phospho-D-ribosyl)imidazole-4-carboxamide(2-) [PMID 8567683, 9378707, 11096114, 11948179, 14966129, 18388293].
5-amino-1-(5-phospho-D-ribosyl)imidazole-4-carboxamide(2-) reacts with 10-formyltetrahydrofolate(2-) [PMID 8567683, 9378707, 11096114, 11948179, 14966129, 18388293].